MNXR206556: reaction in the MetaNetX namespace

Reaction: UDP (MNXM1102128) + Galabiosylceramide (d18:1/9Z-18:1) (MNXM54122) = UDP-alpha-D-galactose (MNXM1104754) + D-galactosyl-N-acylsphingosine (MNXM1560611)
Not balanced or not checked.
Compounds:
- UDP (MNXM1102128; chebi:58223), C9H11N2O12P2, charge -3, SMILES O=C1C=CN([C@@H]2O[C@H](COP(=O)([O-])OP(=O)([O-])[O-])[C@@H](O)[C@H]2O)C(=O)N1
- Galabiosylceramide (d18:1/9Z-18:1) (MNXM54122; hmdb:HMDB0004832), C48H89NO13, charge 0, SMILES CCCCCCCC/C=C\CCCCCCCC(=O)NC(CO[C@@H]1O[C@H](CO)[C@H](O[C@H]2O[C@H](CO)[C@H](O)[C@H](O)[C@H]2O)[C@H](O)[C@H]1O)C(O)/C=C\CCCCCCCCCCCCC
- UDP-alpha-D-galactose (MNXM1104754; chebi:66914), C15H22N2O17P2, charge -2, SMILES O=C1C=CN([C@@H]2O[C@H](COP(=O)([O-])OP(=O)([O-])O[C@H]3O[C@H](CO)[C@H](O)[C@H](O)[C@H]3O)[C@@H](O)[C@H]2O)C(=O)N1
- D-galactosyl-N-acylsphingosine (MNXM1560611; vmhM:galside_hs), C40H77NO8, charge 0, SMILES CCCCCCCCCCCCC/C=C/C(O)C(CO[C@@H]1O[C@H](CO)[C@H](O)[C@H](O)[C@H]1O)N=C(O)CCCCCCCCCCCCCCC

The same reaction in each source database:
- VMH RE2666C: UDP-D-galactose(2-) + D-galactosyl-N-acylsphingosine => h + UDP + Digalactosylceramide
- VMH RE2666G: UDP-D-galactose(2-) + D-galactosyl-N-acylsphingosine => h + UDP + Digalactosylceramide
